MNXR153107: penicillin hydrolase

Reaction: Penicilloic acid (MNXM727599) = a penicillin (MNXM96383) + H2O (WATER)
Not balanced or not checked.
Compounds:
- Penicilloic acid (MNXM727599; keggC:C06567), C8H13N2O4S*, charge 0, SMILES [*]N[C@H](C(=O)O)[C@@H]1N[C@@H](C(=O)O)C(C)(C)S1
- a penicillin (MNXM96383; chebi:51356), C9H10N2O4S*, charge -1, SMILES [*]C(=O)N[C@@H]1C(=O)N2[C@@H]1SC(C)(C)[C@@H]2C(=O)[O-]
- H2O (WATER; mnx:WATER), H2O, charge 0, SMILES [H]O[H]
EC numbers: 3.5.2.6 (beta-lactamase)

The same reaction in each source database:
- KEGG R06363 (penicillin hydrolase): Penicillin + H2O <=> Penicilloic acid
